Beltrami1995_ThrombinGeneration_D (BioModels BIOMD0000000369)

Organism: Eukaryota
Publication: PMID 7568009
Annotated as: GO:0007596


Species
- Z1: initial 5
- Z2: initial 10
- Z4: initial 100
- E1: initial 0
- E2: initial 0
- E3: initial 0
- E4: initial 0

Rules and equations
- d(Z1)/dt = (-(mu1 * E2 + mu5 * E4)) * Z1
- d(Z2)/dt = (-mu2) * (1 + C) * E1 * Z2
- d(Z4)/dt = (-mu4) * E3 * Z4
- d(E1)/dt = (mu1 * E2 + mu5 * E4) * Z1 - k1 * E1
- d(E2)/dt = mu2 * E1 * Z2 - mu3 * E4 * E2 - k2 * E2
- d(E3)/dt = mu2 * C * E1 * Z2 + mu3 * E4 * E2 - k3 * E3
- d(E4)/dt = mu4 * E3 * Z4 - k4 * E4

Parameters
mu1 = 1; mu2 = 0.1; mu3 = 1; mu4 = 1; k1 = 1; k2 = 1; k3 = 1; k4 = 1; mu5 = 0; C = 0.001

Initial assignments
- E1 = 0.001 * Z1 / 0.999